Organism: Rhizobium rhizogenes (strain K84 / ATCC BAA-868) (Agrobacterium radiobacter)

Sub-pathway: N-formimidoyl-L-glutamate from L-histidine
Step 1 of 3: Histidine ammonia-lyase, gene hutH (Arad_4563), UniProt B9JDC0, EC 4.3.1.3
  L-histidine = trans-urocanate + NH4(+) [RHEA:21232]
  Location: Cytoplasm
  Evidence for the pathway: by sequence model
Step 2 of 3: Urocanate hydratase, gene hutU (Arad_4562), UniProt B9JDB9, EC 4.2.1.49
  4-imidazolone-5-propanoate = trans-urocanate + H2O [RHEA:13101]
  Cofactors: NAD(+)
  Location: Cytoplasm
  Function: Catalyzes the conversion of urocanate to 4-imidazolone-5-propionate.
  Evidence for the pathway: by sequence model

Pathway: L-histidine degradation into L-glutamate (amino-acid degradation) in Rhizobium rhizogenes (strain K84 / ATCC BAA-868) (Agrobacterium radiobacter).
